Pathway figure: Re-analysis of 15 selected genes via KEGG pathway enrichment analysis
Paper: Identification and validation of three core genes in p53 signaling pathway in hepatitis B virus-related hepatocellular carcinoma. Mingxue Yu, et al. World J Surg Oncol. 2021;19:66. PMC7938465, F5
Automatic matches of the figure's words to Homo sapiens gene names (unchecked): ATM, ATR, BID, BAX, E2F1, MYC, CASP9, CASP3, SIVA1, PERP, AIFM2, TSC2, PTEN

Caption: Re-analysis of 15 selected genes via KEGG pathway enrichment analysis. Fifteen high expressed genes in liver cancer with poor prognosis were re-analyzed by KEGG pathway enrichment. Three genes (CCNB1, CDK1, and RRM2) were significantly enriched in the p53 signaling pathway (P = 2.55E-06). Cyclin B means CCNB1. CDC2 means CDK1. P53R2 means RRM2
